Curated chemical-gene interactions, Comparative Toxicogenomics Database
Organism: Drosophila melanogaster

The compound results in decreased activity of protein alternative form:
- SLC18A2 (PMID 15849736)

Interactions in context:
- CYP6A2 protein affects the metabolism of the compound (PMID 15555597, 9304792, 9407006)

Compound: Heptachlor (MeSH D006533)
